Organism: Homo sapiens

Steps (the source gives no order):

Step 1: NS2B3 binds NFKBIB
DENV protease NS2B:NS3 (NS2B3) complex binds to NF-kappaB inhibitor beta (NFKBIB, IKBB, TRIP9) which is subsequently cleaved, resulting in NF-kB p65 and p50 nuclear translocation and activation of the extrinsic apoptotic pathway (Lin et al., 2014).
Reaction: NS2B3 + NFKBIB => NS2B3:NFKBIB
Location: cytosol
Where:
  NS2B3 = complex of NS2B (Unknown), K27polyUb-NS3 (Unknown)
  NS2B (Unknown): with (2S,4R)-4-hydroxyproline at 1348, (2S,4R)-4-hydroxyproline at 1376
  K27polyUb-NS3 (Unknown): with ubiquitinylated lysine
  NS2B3:NFKBIB = complex of NS2B3, NFKBIB
References, PMID: 24973451
Follows, from another pathway: NS2B binds NS3

Step 2: NS5 binds mTORC1,2
DENV NS5 binds both complexes mTORC1 and mTORC2 (TORC1, TORC2), modulating mTOR signaling during infection (Carpp et al., 2014; Carter et al., 2022; reviewed in Zhang et al., 2025). This interaction apparently stabilizes the mTORC2 complex, amplifies signaling through Akt, boosts cell survival, and facilitates optimal viral propagation (Carter et al., 2022).
Reaction: NS5 (Unknown) [endoplasmic reticulum membrane] + mTORC1,2 complexes [cytosol] => NS5:mTORC1,2 [cytosol]
Where:
  NS5 (Unknown): with O-phospho-L-threonine at 2940, L-cysteine glutathione disulfide at 3156, L-cysteine glutathione disulfide at 3271, L-cysteine glutathione disulfide at 3338, sumoylated lysine
  mTORC1,2 complexes = any of mTOR2, MLST8:MTOR:RPTOR
  mTOR2 = complex of MAPKAP1, RICTOR, PRR5, mTOR, mLst8
  MLST8:MTOR:RPTOR = complex of mTOR, RPTOR, mLst8
  NS5:mTORC1,2 = complex of NS5 (Unknown), mTORC1,2 complexes
References, PMID: 36171757, 40270809, 24855065
Follows, from another pathway: NS5 is exported from nucleus

Step 3: NS1 binds Beclin-1
DENV NS1 protein interacts with Beclin-1 complex, attenuating Beclin-1 cleavage and facilitating autophagy to prevent early cell apoptosis. This result was obtained from experiments with the Dengue serotype-2 (DENV-2) PL046 strain (Lu et al., 2020). The authors suggest that this interaction may occur with the membrane-associated NS1 homodimer within the viral replication complex.
Reaction: pre-NS1 dimer + ATG14:PIK3C3:PIK3R4:BECN1 => NS1:Beclin-1
Location: endoplasmic reticulum membrane
Where:
  pre-NS1 dimer = complex of 2 pre-NS1 (Unknown)
  ATG14:PIK3C3:PIK3R4:BECN1 = complex of PIK3C3, BECN1, PIK3R4, ATG14
  NS1:Beclin-1 = complex of pre-NS1 dimer, ATG14:PIK3C3:PIK3R4:BECN1
References, PMID: 33352639

Step 4: NS3 binds RIPK1
DENV NS3 protein interacts with Receptor-interacting serine/threonine-protein kinase 1 (RIPK1), inhibiting RIPK1-mediated necroptosis via decreased MLKL phosphorylation. The interaction does not involve NS3 protease activity, nor does it lead to increased RIPK1 degradation (Udawatte et al., 2022).
Reaction: RIPK1 dimer [cytosol] + K27polyUb-NS3 (Unknown) [endoplasmic reticulum membrane] => NS3:RIPK1 [endoplasmic reticulum membrane]
Where:
  RIPK1 dimer = complex of 2 RIPK1
  NS3:RIPK1 = complex of RIPK1 dimer, K27polyUb-NS3 (Unknown)
References, PMID: 36310878
Follows, from another pathway: NS345:NS2B cleaves NS345

Step 5: NS5 binds DAXX
In human HEK293 cells, DENV-2 (strain 16681) nonstructural protein 5 (NS5) binds to the death-domain-associated protein (DAXX) in the nucleus. This interaction was shown to modulate RANTES chemokine production (Khunchai et al., 2012).
Reaction: DAXX + NS5 (Unknown) => NS5:DAXX
Location: nucleoplasm
Where:
  NS5:DAXX = complex of DAXX, NS5 (Unknown)
References, PMID: 22664104
Follows, from another pathway: NS5 localizes to nucleus

Step 6: NS1 binds TAO1
In human HepG2 cells infected with DENV-2 (strain 16681), DENV NS1 binds to Serine/threonine-protein kinase TAO1 (TAOK1). The significance of this interaction is unclear. However, the study suggests that TAO1 may have a role in apoptosis (Dechtawewat et al., 2016).
Reaction: TAOK1 + NS1 hexamer lipoparticle => NS1:TAOK1
Location: cytosol
Where:
  NS1 hexamer lipoparticle = complex of 3 NS1 dimer
  NS1 dimer = complex of 25 NS1 lipoparticle lipid, 2 N-glycan NS1 (Unknown)
  NS1 lipoparticle lipid = any of CHEST, PL, TAG
  CHEST = cholesteryl ester
  PL = phospholipid
  TAG = triglyceride
  N-glycan NS1 (Unknown): with N4-glycosyl-L-asparagine at 905, N4-glycosyl-L-asparagine at 982
  NS1:TAOK1 = complex of TAOK1, NS1 hexamer lipoparticle
References, PMID: 27108190
Follows, from another pathway: Soluble NS1 forms a hexamer (cytosol)

Step 7: NS2B3 cleaves FAM134B
DENV protease NS2B:NS3 (NS2B3) cleaves Reticulophagy regulator 1 (RETREG1, FAM134B), inhibiting its oligomerization and blocking the formation of ER and DENV protein-enriched autophagosomes. This suggests that the cleavage of FAM134B serves to specifically suppress the reticulophagy pathway (Lennemann & Coyne, 2017). Expression of BPI fold-containing family B member 3 (BPIFB3) is required for DENV and ZIKV infection by regulating the availability of ER membranes for viral remodeling of the ER. Silencing BPIFB3 enhances FAM134B-mediated reticulophagy, which decreases the availability of ER membranes for flavivirus replication (Evans et al., 2020).
Reaction: RETREG1 [endoplasmic reticulum membrane] + H2O [cytosol] => RETREG1(143-497) [endoplasmic reticulum membrane] + RETREG1(1-142) [endoplasmic reticulum membrane]
Catalysed by: NS2B3 [cytosol], serine-type endopeptidase activity (EC 3.4.21.-)
References, PMID: 32102874, 28102736
Follows, from another pathway: NS2B binds NS3

Step 8: C binds DAXX
DENV capsid (C) protein binds Death domain-associated protein 6 (DAXX), sensitizing hepatic cells to Fas-mediated apoptosis (Netsawang et al., 2010).
Reaction: DAXX + C dimer => C:DAXX
Location: nucleoplasm
Where:
  C dimer = complex of 2 C (Unknown)
  C:DAXX = complex of DAXX, C dimer
References, PMID: 19944121
Follows, from another pathway: C dimer localizes to nucleus

Step 9: NS2B3 binds NFKBIA
DENV protease NS2B:NS3 (NS2B3) complex binds to NF-kappaB inhibitor alpha (NFKBIA, IKBA, MAD3, NFKBI) which is subsequently cleaved, resulting in NF-kB p65 and p50 nuclear translocation and activation of the extrinsic apoptotic pathway (Lin et al., 2014).
Reaction: NS2B3 + NFKBIA => NS2B3:NFKBIA
Location: cytosol
Where:
  NS2B3:NFKBIA = complex of NS2B3, NFKBIA
References, PMID: 24973451
Follows, from another pathway: NS2B binds NS3

Members (16): ATG14, BECN1, DAXX, MAPKAP1, MLST8, MTOR, NFKBIA, NFKBIB, PIK3C3, PIK3R4, PRR5, RETREG1, RICTOR, RIPK1, RPTOR, TAOK1
Dengue virus 2 Thailand/16681/84 genes: Unknown

Name of the pathway: Dengue virus modulates apoptosis
Reactome R-HSA-9920951; GO: symbiont-mediated perturbation of host apoptosis (GO:0052150)

Parent pathway: Dengue Virus-Host Interactions

Apoptosis of cells during Dengue virus infection facilitates virus proliferation and enhances hemorrhagic fever (DHF) and shock syndrome. Apoptosis was demonstrated in liver, brain, intestinal and lung tissues (Limonta et al., 2007). It is known that the C protein and the NS2B:NS3 complex enhance apoptosis by binding to host factors. On the other hand, early apoptosis of an infected cell is inhibited by NS1, through maintaining autophagy, to allow replication and assembly (Lu et al., 2020; reviewed in Amara & Mercer, 2015).
References, PMID: 33352639, 17693133, 26052667